Pathway figure: Expression analysis of DEGs in auxin, cytokinin, GA, ABA, and ET signal transduction pathways
Paper: Physiological and Transcriptomic Analyses Reveal Regulatory Mechanisms of Adventitious Root Formation in In Vitro Culture of Cinnamomum camphora. Yuntong Zhang, et al. Int J Mol Sci. 2025 Aug;26(15). PMC12347477, F9
Text mining of the figure suggests these Homo sapiens genes: EBF2, EBF1, AAT1

Caption: Expression analysis of DEGs in auxin, cytokinin, GA, ABA, and ET signal transduction pathways. The colored boxes represent the expression levels of DEGs; each box represents one time point. Yellow indicates high expression, and blue indicates low expression. The color gradient from blue to yellow indicates expression levels ranging from −1 to 1. ZM1, ZM2, and ZM3 correspond to callus induction, callus formation, and AR emergence stages, respectively
